Pathway: tetrahydrofolate interconversion
Organism: Synechococcus sp. (strain JA-2-3B'a(2-13)) (Cyanobacteria bacterium Yellowstone B-Prime)

Class: One-carbon metabolism

Member: Bifunctional protein FolD, gene folD (CYB_0090), UniProt Q2JQ25, EC 1.5.1.5, 3.5.4.9
  (6R)-5,10-methylene-5,6,7,8-tetrahydrofolate + NADP(+) = (6R)-5,10-methenyltetrahydrofolate + NADPH [RHEA:22812]
  (6R)-5,10-methenyltetrahydrofolate + H2O = (6R)-10-formyltetrahydrofolate + H(+) [RHEA:23700]
  Function: Catalyzes the oxidation of 5,10-methylenetetrahydrofolate to 5,10-methenyltetrahydrofolate and then the hydrolysis of 5,10-methenyltetrahydrofolate to 10-formyltetrahydrofolate.
  Evidence for the pathway: by sequence model
Member: Serine hydroxymethyltransferase, gene glyA (CYB_2810), UniProt Q2JI36, EC 2.1.2.1
  (6R)-5,10-methylene-5,6,7,8-tetrahydrofolate + glycine + H2O = (6S)-5,6,7,8-tetrahydrofolate + L-serine [RHEA:15481]
  Cofactors: pyridoxal 5'-phosphate
  Location: Cytoplasm
  Evidence for the pathway: by sequence model
